# MYSM1 (Myb like, SWIRM and MPN domains 1)

Organism: Homo sapiens
Source: CollecTRI2
Regulator class: DNA-binding transcription factor
Content: signed links from curated resources and from text mining of abstracts (ExTRI2); counts in brackets are statements of an increase or a decrease

Activated targets (11):
- MIR150 (microRNA 150): ExTRI2 (3 up, 0 down); PMID 27590507, 30895711
- IRF2 (interferon regulatory factor 2): ExTRI2 (2 up, 0 down); PMID 27277682
- CDH1 (cadherin 1): ExTRI2 (2 up, 0 down); PMID 34706761
- RUNX2 (RUNX family transcription factor 2): ExTRI2; PMID 29203593
- EBF1 (EBF transcription factor 1): ExTRI2 (2 up, 0 down); PMID 22169041
- FLT3 (fms related receptor tyrosine kinase 3): ExTRI2; PMID 25217698
- PAX5 (paired box 5): ExTRI2 (3 up, 0 down); PMID 26348977, 31607324
- BACH2 (BACH transcriptional regulator 2): ExTRI2 (2 up, 0 down); PMID 31607324
- ID2 (inhibitor of DNA binding 2): ExTRI2; PMID 24062447
- IRF8 (interferon regulatory factor 8): ExTRI2; PMID 27277682
- GFI1 (growth factor independent 1 transcriptional repressor): ExTRI2; PMID 24014243, 27277682

Repressed targets (11):
- AKT1 (AKT serine/threonine kinase 1): ExTRI2; PMID 31761786
- ATXN1 (ataxin 1): ExTRI2; PMID 27277682
- BBC3 (BCL2 binding component 3): ExTRI2 (0 up, 2 down); PMID 26768662
- CCND1 (cyclin D1): ExTRI2; PMID 30386973
- CCND2 (cyclin D2): ExTRI2; PMID 30386973
- CD86 (CD86 molecule): ExTRI2; PMID 30386973
- IL1B (interleukin 1 beta): ExTRI2; PMID 30386973
- ISYNA1 (inositol-3-phosphate synthase 1): ExTRI2; PMID 30386973
- MYC (MYC proto-oncogene, bHLH transcription factor): ExTRI2; PMID 30386973
- TNF (tumor necrosis factor): ExTRI2; PMID 30386973
- TP53 (tumor protein p53): ExTRI2 (0 up, 4 down); PMID 26768662, 36414403, 27277682, 25710881

Targets with no sign in the literature, given a positive sign by the database's default rules (3):
- CDKN1A (cyclin dependent kinase inhibitor 1A): ExTRI2; PMID 26768662
- IL23A (interleukin 23 subunit alpha): ExTRI2; PMID 25613381
- MET (MET proto-oncogene, receptor tyrosine kinase): ExTRI2; PMID 28978033
